A Trafficking-Deficient Mutant of KCC3 Reveals Dominant-Negative Effects on K–Cl Cotransport Function
A Trafficking-Deficient Mutant of KCC3 Reveals Dominant-Negative Effects on K–Cl Cotransport Function. Jinlong Ding, et al. PLoS One. 2013;8(4):e61112. PMC3617232, F6

A) Western blot analyses of KCC3-E289G mutant in HEK 293FT cells and Xenopus laevis oocytes compared to wild-type KCC3 in HEK 293FT cells, wild-type and mutant CHO cells, and Xenopus laevis oocytes, using rabbit polyclonal anti-KCC3 antibody. CHO-Lec1 cells have mutation in N-acetylglucosaminyl transferase, whereas CHO-Lec8 and CHO-Lec2 have deficient galactose and sialic acid transporters, respectively. Two independent experiments are shown. Experiment was performed 4 times. B) Scheme represents the main steps in N-linked oligosaccharide biosynthetic pathway. First, core Glc-Nac-Glc-Nac-Man with branched mannose residues are added to the Asparagines in the ER. In the Golgi, mannose molecules are replaced by acethylglucosamyl groups, followed by the addition of galactose and sialic acid groups. These steps require the availability of galactose and sialic acid in the cells, which is prevented in the mutant CHO cells by elimination of specific transporters.
